Disorders of NAD metabolism
Homo sapiens pathway, WikiPathways WP5506
Classified as: disease pathway

Disorders of Niacin and NAD Metabolism include NAD(P)HX epimerase deficiency, NAD(P)HX dehydratase deficiency, and NAD synthetase 1 deficiency.

Interactions (the order is not curated; it follows the arrows of the diagram):
1. cyclic ADP-D-ribose => ADP-D-ribose (Rhea 38615)
2. NAD SYNTHETASE 1 (NADSYN1) -> NAD synthetase 1 deficiency (dashed line)
3. deamido-NAD(+) => NAD(+) (Rhea 24385)
4. NAD(+) => nicotamide
5. NAD(+) => nicotamide (Rhea 38611)
6. NAD(+) => NADH
7. NADH => NAD(+)
8. NADH => (S)-NADHX (Rhea 57364; PMID 3061454)
9. NADH -> (R)-NADHX
10. (S)-NADHX => NADH (Rhea 19017; Eukaryotic NAXD is ATP-dependent (Rhea:19017) while prokaryotic homolog is ADP-dependent (Rhea:32223))
11. (S)-NADHX -> cyclo-NADHX (Undergoes rapic cyclization in low pH; PMID 4371814)
12. (R)-NADHX => (S)-NADHX (Rhea 32215; Reversible)
13. (R)-NADHX -> cyclo-NADHX (Undergoes rapid cyclization at pH < 4; PMID 4371814)
14. NMN(+) -> NAD(+)
15. NAD(P)HX DEHYDRATASE (NAXD) -> NAD(P)HX dehydratase deficiency (dashed line)
16. NAD(P)HX epimerase (NAXE) -> NAD(P)HX epimerase deficiency (dashed line)

Genes and proteins (5): NAXE, NADSYN1, NAXD, CD38, BST1

Metabolites: NAD(+), deamido-NAD(+), NADH, (S)-NADHX, (R)-NADHX, cyclo-NADHX, nicotamide, ADP-D-ribose, cyclic ADP-D-ribose, NMN(+)

Notes on components:
- deamido-NAD(+): nicotinate adenine dinucleotide
- cyclo-NADHX: SMILES NC(=O)C1=CN2[C@@H]3O[C@H](COP(=O)(O)OP(=O)(O)OC[C@H]4O[C@@H](n5cnc6c(N)ncnc65)[C@H](O)[C@@H]4O)[C@@H](O)[C@H]3O[C@@H]2CC1
- nicotamide: nicotinate adenine dinucleotide
- ADP-D-ribose: nicotinate adenine dinucleotide
- cyclic ADP-D-ribose: nicotinate adenine dinucleotide
- NMN(+): nicotinate mononucleotide
References:
- Acheson SA et al. (1988) Equilibrium of 5,6-hydration of NADH and mechanism of ATP-dependent dehydration. Biochemistry. PMID 3061454
- Szot JO et al. (2020) Bi-allelic Mutations in NADSYN1 Cause Multiple Organ Defects and Expand the Genotypic Spectrum of Congenital NAD Deficiency Disorders. Am J Hum Genet. PMID 31883644
- Manor J et al. (2022) NAXE deficiency: A neurometabolic disorder of NAD(P)HX repair amenable for metabolic correction. Mol Genet Metab. PMID 35637064
- Van Bergen NJ et al. (2019) NAD(P)HX dehydratase (NAXD) deficiency: a novel neurodegenerative disorder exacerbated by febrile illnesses. Brain. PMID 30576410
- Nenad Blau et al. (2022) Physician's Guide to the Diagnosis, Treatment, and Follow-Up of Inherited Metabolic Diseases . PMID 10.1007/978-3-030-67727-5
- Oppenheimer NJ et al. (1974) Structure of the primary acid rearrangement product of reduced nicotinamide adenine dinucleotide (NADH). Biochemistry. PMID 4371814